Operon: mtr
Species: Escherichia coli K-12 MG1655
Database: RegulonDB 14.5
Location: 3304573-3305817, reverse strand
Promoter sequences: the transcription start is the capital letter

Genes in order:
1. mtr (b3161): tryptophan:H+ symporter Mtr

Transcription units:
- mtr, from promoter mtrp1, start -115 from mtr, sequence tcgtttcggtggtgatgcgtaatcatcgctgaacagcgaacacaatctgtaaaataatatAtacagccccgatttttacca. Weak evidence, PMID 1904443.
- mtr, from promoter mtrp2 (sigma70), start -43 from mtr, sequence tttttaccatcggggctttttttctgtcttttgtactcgtgtactggtacagtgcaatgcAtaacaacgcagtcgcactat; activated by TyrR-L-tyrosine; repressed by HU, IHF, TrpR-L-tryptophan. Weak evidence, PMID 1904443, 2061290, 1938967, 9324270, 8892849.
